DeoR regulon
Klebsiella pneumoniae subsp. pneumoniae MGH 78578, RegPrecise 3

Biological process: Deoxyribonucleoside utilization
Regulator family: DeoR
Regulator locus tag: KPN_00872
Regulog: DeoR - Enterobacteriales
Regulator type: Transcription factor
Regulation mode: repressor
Size: 5 genes in 2 operons
Method: comparative genomics reconstruction; positions are relative to the first gene's start codon

Regulated operons:
- nupG. Site: TGTTATTTTAAAAACA at -46 (score 4.8). Genes: nupG (KPN_03396): nucleoside transporter, MFS family.
- deoC-deoA-deoB-deoD. Sites: TGTTAGAATTATCACA at -246 (score 5.7); TGTTACAATAGTAACA at -69 (score 5.4). Genes: deoC (KPN_04837): deoxyribose-phosphate aldolase; deoA (KPN_04838): thymidine phosphorylase; deoB (KPN_04839): phosphopentomutase; deoD (KPN_04840): purine-nucleoside phosphorylase.
